cg1032 regulon
Corynebacterium glutamicum ATCC 13032, Abasy Atlas

Repressed targets (2):
- cg1032, transcription regulator ArsR: strong evidence
- cg1033: strong evidence
